Abo (MGI:MGI:2135738)
GO-CAM causal activity model. Organism: Mus musculus.

Annotated activities:
- Abo has fucosylgalactoside 3-alpha-galactosyltransferase activity [PMID 11278752]
- Abo has glycoprotein-fucosylgalactoside alpha-N-acetylgalactosaminyltransferase activity [PMID 11278752]